Biotransformation rule bt0218: 2-Hydroxyethylamine -> Hemiaminal (EAWAG-BBD)

Aerobic Likelihood: Very unlikely
EAWAG-BBD Reaction(s):
- Diethanolamine (OCCNCCO) => Ethanolamine (NCCO) + Acetaldehyde; catalysed by triethanolamine lyase (EC 4.3.3.-); via [Unstable Hemiaminal Intermediate]; rule bt0219: Hemiaminal to Amine + Aldehyde; reference: Frings J, Wondrak C, Schink B. Arch Microbiol (1994) 162(1-2): 103-7.
- Triethanolamine (OCCN(CCO)CCO) => Acetaldehyde + Diethanolamine (OCCNCCO); catalysed by triethanolamine lyase (EC 4.3.3.-); via [Unstable Hemiaminal Intermediate]; rule bt0219: Hemiaminal to Amine + Aldehyde; reference: Frings J, Wondrak C, Schink B. Arch Microbiol (1994) 162(1-2): 103-7.